Automatic matches of the figure's words to Homo sapiens gene names (unchecked): EGFR, JAK2, STAT5B, BAX, MROS, STEAP3

Caption: Molecular regulatory mechanism of mitochondrial apoptosis by 6-gingerol in NSCLC cells by regulating iron homeostasis (①) and EGFR/JAK2/STAT5b signaling pathway (②) inhibition, thereby suppressing PD-L1 expression through miR34a/miR-200c expression by 6-gingerol
Paper: Anticancer Effects of 6-Gingerol through Downregulating Iron Transport and PD-L1 Expression in Non-Small Cell Lung Cancer Cells. Dong Young Kang, et al. Cells. 2023 Nov;12(22). PMC10670414, F8
Pathway figure: Anticancer Effects of 6-Gingerol through Downregulating Iron Transport and PD-L1 Expression in Non-Small Cell Lung Cancer Cells
